Glycan: (Fru)1 (Glc)1
KEGG glycan G02634

Properties:
Mass: 342.3
Composition: (Fru)1 (Glc)1

Cross-references:
CCSD
GlyTouCan: G07468HS
JCGGDB: JCGG-STR030117
